Reaction: CO2 (MNXM13) + (4Z)-2-oxohept-4-enedioate (MNXM727976) = H(+) (MNXM1) + (3E,5R)-5-carboxy-2-oxohept-3-enedioate (MNXM730306)
Mass and charge balanced.
Compounds:
- CO2 (MNXM13; chebi:16526), CO2, charge 0, SMILES O=C=O
- (4Z)-2-oxohept-4-enedioate (MNXM727976; chebi:87507), C7H6O5, charge -2, SMILES O=C([O-])C/C=C\CC(=O)C(=O)[O-]
- H(+) (MNXM1; mnx:PROTON), H, charge 1, SMILES [H+]
- (3E,5R)-5-carboxy-2-oxohept-3-enedioate (MNXM730306; chebi:87491), C8H5O7, charge -3, SMILES O=C([O-])C[C@H](/C=C/C(=O)C(=O)[O-])C(=O)[O-]

The same reaction in each source database:
- MetaCyc: H+ + (3E,5R)-5-carboxy-2-oxohept-3-enedioate => (4Z)-2-oxohept-4-enedioate + CO2
- Rhea: (3E,5R)-5-carboxy-2-oxohept-3-enedioate + H(+) = (4Z)-2-oxohept-4-enedioate + CO2
- ModelSEED: H+ + 5-Carboxy-2-oxohept-3-enedioate = CO2 + 2-Oxohept-3-enedioate

Names: 5-Oxopent-3-ene-1,2,5-tricarboxylate carboxy-lyase; 5-carboxymethyl-2-oxo-hex-3-ene-1,6-dioate decarboxylase; 5-oxopent-3-ene-1,2,5-tricarboxylate carboxy-lyase; 5-oxopent-3-ene-1,2,5-tricarboxylate carboxy-lyase (2-oxohept-3-enedioate-forming); 5-oxopent-3-ene-1,2,5-tricarboxylate decarboxylase; R04133
EC numbers: 4.1.1.68 (5-oxopent-3-ene-1,2,5-tricarboxylate decarboxylase)
Source identifiers: MetaCyc 4.1.1.68-RXN, Rhea 14397, ModelSEED rxn02884
MetaNetX MNXR152377
